SynGO synapse annotation of Afdn
GO-CAM causal activity model. Organism: Rattus norvegicus.
Rationale: Figure 1: as demonstrated by reverse-IP and mutated-domain-controls in the crude membrane fraction prepared from the mouse brains; s-afadin (AFDN) interacts with MAGUIN-1 (CNKSR2, long isoform) and MAGUIN-2 (CNKSR2, shorter isoform that lacks the C-terminal 137 amino acids). Figure 2, 4: s-afadin (specifically its RA domains) and MAGUIN-1 are required for the localization of PSD-95 (DLG4) in the cultured hippocampal neurons. Further, loss of MAGUIN-1 impaired cell surface localization of the AMPA receptors (Fig. 6).. Experimental description: Figure 2 uses overexpression of EGFP constructs; we annotate against the species of the overexpressed protein. constructs: "The mammalian expression plasmids for EGFP-tagged rat l-afadin, EGFP-tagged rat s-afadin, and bacterial expression plasmid for GST-rat afadin NN (aa 2-500) were described previously (21). The cDNA coding mouse MAGUIN-1 (clone ID: 6405389) was obtained from the I.M.A.G.E. consortium. The expression plasmid for an EGFP-tagged s-afadin mutant lacking the RA domains (aa 350-1663), V5-tagged plasmids for full-length MAGUIN-1, full-length MAGUIN-2, MAGUIN-2-N (aa 1-572) and MAGUIN-2-C (aa 567-896) were constructed using PCR-based standard molecular biology techniques."

Annotated activities:
1. activity of Afdn [cell-based assay, confocal microscopy, direct assay, over expression analysis: PMID 36803960]
   part of: postsynaptic specialization organization (occurs in glutamatergic synapse (part of hippocampal formation)) [PMID 36803960]

Gene products: Afdn